Ortholog: Simplexvirus envelope glycoprotein J
KEGG ortholog K26028
Symbol: gJ, US5

Pathways:
Virion - Herpesvirus (map03266)

Functional classification:
KEGG Orthology (KO) > Brite Hierarchies > Viral protein families > Viral proteins
Viral proteins > dsDNA viruses > Human herpes simplex virus 1/2

References:
McGeoch DJ et al. Sequence determination and genetic content of the short unique region in the genome of herpes simplex virus type 1. J Mol Biol 181:1-13 (1985) PMID:2984429
Aubert M et al. The antiapoptotic herpes simplex virus glycoprotein J localizes to multiple cellular organelles and induces reactive oxygen species formation. J Virol 82:617-29 (2008) doi:10.1128/JVI.01341-07
